MNXR95176: ABO blood group (transferase A, alpha 1-3-N-acetylgalactosaminyltransferase; transferase B, alpha 1-3-galactosyltransferase)

Reaction: UDP-N-acetyl-alpha-D-galactosamine (MNXM1100890) + Type IIIH glycolipid (MNXM1103930) = UDP (MNXM1102128) + Type IIIA glycolipid (MNXM1104475)
Not balanced or not checked.

The same reaction in each source database:
- BiGG ABO5g (ABO blood group (transferase A, alpha 1-3-N-acetylgalactosaminyltransferase; transferase B, alpha 1-3-galactosyltransferase)): H+ + Type IIIA glycolipid + UDP C9H11N2O12P2 = Type IIIH glycolipid + UDP-N-acetyl-D-galactosamine
